Pathway figure: Signaling pathways of the UPR in response to ER-stress
Paper: A Molecular Mechanism for Glaucoma: Endoplasmic Reticulum Stress and the Unfolded Protein Response. Robert R. H. Anholt, et al. Trends Mol Med. ;19(10):586-593. PMC3795998, F1
Candidate Homo sapiens genes, from OCR of the figure and alias matching: ATF6, EIF2A, XBP1, ATF4
Candidate Mus musculus genes, from OCR of the figure and alias matching: Atf6, Eif2a, Xbp1, nt, Atf4

Caption: Signaling pathways of the UPR in response to ER-stress. The UPR is regulated through signaling cascades from three sensor proteins: IRE1, ATF6 and PERK. During non-stressed conditions, BiP (red pie) is bound to the three sensors to maintain their inactive state. When misfolded proteins accumulate in the lumen of the ER, BiP dissociates from the sensors and binds to unfolded and misfolded proteins. This results in activation of the IRE1, ATF6 and PERK signaling cascades. Dissociation of BiP from IRE1 results in its dimerization which activates its kinase and RNAse activities to promote splicing of Xbp1 mRNA resulting in a frame shift of the Xbp1 gene. Translation of spliced Xbp1 produces an active transcription factor which subsequently induces the translation of ER chaperones and genes involved in ER-associated protein degradation (ERAD). ATF6 is a basic leucine-zipper (bZIP) containing transcription factor. During ER-stress, BiP dissociates and ATF6 is translocated to the Golgi apparatus where it is cleaved by two proteases (serine protease site-1 protease (S1P) and serine protease site-2 protease (S2P). The cytosolic fragment of ATF6 migrates to the nucleus and activates transcription of UPR-responsive genes such as chaperones and CHOP, through promoter binding at their ER-stress response element binding sites. PERK is a serine/threonine protein kinase activated by ER-stress through dimerization and autophosphorylation upon dissociation of BiP. Activated PERK phosphorylates eIF2α, resulting in the inhibition of global translation. However, ATF4 is translated because it contains multiple 5’ open reading frames. ATF4 induces CHOP (a proapoptotic transcription factor) which activates the apoptosis pathway.
